A KEGG ortholog group

Reactions catalysed
D-Xylonate <=> 2-Dehydro-3-deoxy-D-xylonate + H2O (R02429)

Pathways
Pentose and glucuronate interconversions (map00040)
Metabolic pathways (map01100)

Functional classification
Enzymes > 4. Lyases > 4.2  Carbon-oxygen lyases > 4.2.1  Hydro-lyases > 4.2.1.82  this ortholog

The ortholog described above: xylonate dehydratase
KEGG ortholog K22186
Symbol: xylD
EC: 4.2.1.82

Cross-references
COG: COG0129
GO: 0050401

References
Stephens C et al. Genetic analysis of a novel pathway for D-xylose metabolism in Caulobacter crescentus. J Bacteriol 189:2181-5 (2007) PMID:17172333
